Entner-Doudoroff pathway in Helicobacter pylori (strain ATCC 700392 / 26695) (Campylobacter pylori)

Class: Carbohydrate metabolism

Member: Phosphogluconate dehydratase, gene edd (HP_1100), UniProt P56111, EC 4.2.1.12
  6-phospho-D-gluconate = 2-dehydro-3-deoxy-6-phospho-D-gluconate + H2O [RHEA:17277]
  Cofactors: [4Fe-4S] cluster
  Function: Catalyzes the dehydration of 6-phospho-D-gluconate to 2-dehydro-3-deoxy-6-phospho-D-gluconate.
  Evidence for the pathway: by sequence model
